Enzyme: lipopolysaccharide 3-alpha-galactosyltransferase
EC 2.4.1.44
Class: Transferases > Glycosyltransferases > Hexosyltransferases
Systematic name: UDP-alpha-D-galactose:lipopolysaccharide 3-alpha-D-galactosyltransferase
Also called: UDP-galactose:lipopolysaccharide alpha,3-galactosyltransferase; UDP-galactose:polysaccharide galactosyltransferase; uridine diphosphate galactose:lipopolysaccharide alpha-3-galactosyltransferase; uridine diphosphogalactose-lipopolysaccharide alpha,3-galactosyltransferase; UDP-galactose:lipopolysaccharide 3-alpha-D-galactosyltransferase

[Reaction]
* UDP-alpha-D-galactose + lipopolysaccharide = UDP + 3-alpha-D-galactosyl-[lipopolysaccharide glucose]

[Reactions in KEGG]
* UDP-alpha-D-galactose + Lipopolysaccharide <=> UDP + 3-alpha-D-Galactosyl-[lipopolysaccharide glucose] (R01997)

[Substrates]
* UDP-alpha-D-galactose; lipopolysaccharide

[Products]
* UDP; 3-alpha-D-galactosyl-[lipopolysaccharide glucose]

[Comment]
* Transfers alpha-D-galactosyl residues to D-glucose in the partially completed core of lipopolysaccharide [cf. EC 2.4.1.56 (lipopolysaccharide N-acetylglucosaminyltransferase), EC 2.4.1.58 (lipopolysaccharide glucosyltransferase I) and EC 2.4.1.73 (lipopolysaccharide glucosyltransferase II)].

[Orthologs]
* UDP-D-galactose:(glucosyl)LPS alpha-1,3-D-galactosyltransferase (waaI, rfaI, K03278)

[History]
* EC 2.4.1.44 created 1972, modified 2002

[References]
* Endo A and Rothfield L. Studies of a phospholipid-requiring bacterial enzyme. I. Purification and properties of uridine diphosphate galactose: lipopolysaccharide alpha-3-galactosyl transferase. Biochemistry 8:3500-7 (1969) PMID:4898284
* Wollin R et al. Salmonella typhimurium mutants defective in UDP-D-galactose:lipopolysaccharide alpha 1,6-D-galactosyltransferase. Structural, immunochemical, and enzymologic studies of rfaB mutants. J Biol Chem 258:3769-74 (1983) PMID:6403519
